Heme O biosynthesis in Orientia tsutsugamushi (strain Boryong) (Rickettsia tsutsugamushi)

Class: Porphyrin-containing compound metabolism

Sub-pathway: heme O from protoheme
Step 1 of 1: Protoheme IX farnesyltransferase, gene ctaB (OTBS_1799), UniProt A5CF31, EC 2.5.1.141
  heme b + (2E,6E)-farnesyl diphosphate + H2O = Fe(II)-heme o + diphosphate [RHEA:28070]
  Location: Cell inner membrane; Multi-pass membrane protein
  Function: Converts heme B (protoheme IX) to heme O by substitution of the vinyl group on carbon 2 of heme B porphyrin ring with a hydroxyethyl farnesyl side group.
  Evidence for the pathway: by sequence model
